iZ_1308: Lipopolysaccharide Biosynthesis / Recycling
Organism: Escherichia coli O157:H7 str. EDL933
56 reactions and 43 genes.

1. Core oligosaccharide lipid A transport via ABC system (periplasm) (COLIPAabcpp)
   ATP [cytosol] + Core oligosaccharide lipid A [cytosol] + H2O [cytosol] -> ADP [cytosol] + Core oligosaccharide lipid A [periplasm] + H+ [cytosol] + Phosphate [cytosol]
   Genes: msbA

2. Lipid A core kinase (periplasm) (COLIPAKpp)
   Core oligosaccharide lipid A + Undecaprenyl diphosphate -> Core oligosaccharide lipid A diphosphate + Undecaprenyl phosphate  (periplasm)
   Genes: Z3433

3. Core oligosaccharide lipid A diphosphate transport via ABC system (periplasm to extracellular) (COLIPAPabctex)
   ATP [cytosol] + Core oligosaccharide lipid A diphosphate [periplasm] + H2O [cytosol] -> ADP [cytosol] + Core oligosaccharide lipid A diphosphate [extracellular space] + H+ [cytosol] + Phosphate [cytosol]
   Genes: yhbN and yhbG and yrbK and yjgP and yjgQ

4. Undecaprenyl phosphate transport (cytoplasm to periplasm) (UDCPPtppi)
   Undecaprenyl phosphate [periplasm] -> Undecaprenyl phosphate [cytosol]

5. Undecaprenyl phosphate-L-Ara4FN transferase (UPLA4FNT)
   Undecaprenyl phosphate + Uridine 5''-diphospho-{beta}-4-deoxy-4-formamido-L-arabinose -> Undecaprenyl phosphate-4-amino-4-formyl-L-arabinose + UDP  (cytosol)
   Genes: Z3512

6. Undecaprenyl phosphate-L-Ara4FN formylase (UPLA4FNF)
   H2O + Undecaprenyl phosphate-4-amino-4-formyl-L-arabinose -> Formate + Undecaprenyl phosphate-4-amino-4-deoxy-L-arabinose  (cytosol)
   Genes: Z3514

7. Transport (cytoplasm to periplasm) (ULA4Ntppi)
   Undecaprenyl phosphate-4-amino-4-deoxy-L-arabinose [cytosol] -> Undecaprenyl phosphate-4-amino-4-deoxy-L-arabinose [periplasm]
   Genes: Z3516 and Z3517

8. 4-amino-4-deoxy-L-arabinotransferase (LPS lipid A modification, periplasmic face of membrane)) (LA4NTpp)
   Core oligosaccharide lipid A + Undecaprenyl phosphate-4-amino-4-deoxy-L-arabinose -> 4-Amino-4-deoxy-L-arabinose modified core oligosaccharide lipid A + Undecaprenyl phosphate  (periplasm)
   Genes: Z3515

9. Arabinose modified core oligosaccharide lipid A transport via ABC system (periplasm to extracellular) (ACOLIPAabctex)
   4-Amino-4-deoxy-L-arabinose modified core oligosaccharide lipid A [periplasm] + ATP [cytosol] + H2O [cytosol] -> 4-Amino-4-deoxy-L-arabinose modified core oligosaccharide lipid A [extracellular space] + ADP [cytosol] + H+ [cytosol] + Phosphate [cytosol]
   Genes: yhbN and yhbG and yrbK and yjgP and yjgQ

10. Core oligosaccharide lipid A transport via ABC system (periplasm to extracellular) (COLIPAabctex)
   ATP [cytosol] + Core oligosaccharide lipid A [periplasm] + H2O [cytosol] -> ADP [cytosol] + Core oligosaccharide lipid A [extracellular space] + H+ [cytosol] + Phosphate [cytosol]
   Genes: yhbN and yhbG and yrbK and yjgP and yjgQ

11. Core oligosaccharide lipid A:hexadecanoate transferase (n-C16:0) (extracellular membrane) (LIPAHT2ex)
   Core oligosaccharide lipid A + H+ + Hexadecanoate (n-C16:0) -> H2O + Hepta-acylated core oligosaccharide lipid A (E. coli)  (extracellular space)
   Genes: crcA

12. Enterobacterial common antigen (x4) core oligosaccharide lipid A transport via ABC system (periplasm to extracellular) (ECA4COLIPAabctex)
   ATP [cytosol] + (enterobacterial common antigen)x4 core oligosaccharide lipid A [periplasm] + H2O [cytosol] -> ADP [cytosol] + (enterobacterial common antigen)x4 core oligosaccharide lipid A [extracellular space] + H+ [cytosol] + Phosphate [cytosol]
   Genes: yhbN and yhbG and yrbK and yjgP and yjgQ

13. Enterobacterial common antigen transferase (flippase, cytoplasm to periplasm) (ECAtpp)
   Undecaprenyl-diphospho N-acetylglucosamine-N-acetylmannosaminuronate-N-acetamido-4,6-dideoxy-D-galactose [cytosol] -> Undecaprenyl-diphospho N-acetylglucosamine-N-acetylmannosaminuronate-N-acetamido-4,6-dideoxy-D-galactose [periplasm]
   Genes: wzxE

14. Enterobacterial common antigen polymerase (periplasm) (ECAP1pp)
   2 Undecaprenyl-diphospho N-acetylglucosamine-N-acetylmannosaminuronate-N-acetamido-4,6-dideoxy-D-galactose -> (enterobacterial common antigen)x2 undecaprenyl-diphosphate + H+ + Undecaprenyl diphosphate  (periplasm)
   Genes: wecF and wzzE

15. Enterobacterial common antigen polymerase (periplasm) (ECAP2pp)
   (enterobacterial common antigen)x2 undecaprenyl-diphosphate + Undecaprenyl-diphospho N-acetylglucosamine-N-acetylmannosaminuronate-N-acetamido-4,6-dideoxy-D-galactose -> (enterobacterial common antigen)x3 undecaprenyl-diphosphate + H+ + Undecaprenyl diphosphate  (periplasm)
   Genes: wecF and wzzE

16. Enterobacterial common antigen polymerase (periplasm) (ECAP3pp)
   (enterobacterial common antigen)x3 undecaprenyl-diphosphate + Undecaprenyl-diphospho N-acetylglucosamine-N-acetylmannosaminuronate-N-acetamido-4,6-dideoxy-D-galactose -> (enterobacterial common antigen)x4 undecaprenyl-diphosphate + H+ + Undecaprenyl diphosphate  (periplasm)
   Genes: wecF and wzzE

17. Glucosyltransferase I (LPS core synthesis) (GLCTR1)
   Inner core oligosaccharide lipid A (E coli) + UDPglucose -> Glucosyl-inner core oligosaccharide lipid A + H+ + UDP  (cytosol)
   Genes: rfaG

18. 3-deoxy -D-manno-octulosonic -acid 8-phosphate synthase (KDOPS), EC 2.5.1.55
   D-Arabinose 5-phosphate + H2O + Phosphoenolpyruvate -> 3-Deoxy-D-manno-octulosonate 8-phosphate + Phosphate  (cytosol)
   Genes: kdsA

19. 3-deoxy-manno-octulosonate-8-phosphatase (KDOPP), EC 3.1.3.45
   H2O + 3-Deoxy-D-manno-octulosonate 8-phosphate -> 3-Deoxy-D-manno-2-octulosonate + Phosphate  (cytosol)
   Genes: yrbI

20. 3-deoxy-manno-octulosonate cytidylyltransferase (KDOCT2), EC 2.7.7.38
   CTP + 3-Deoxy-D-manno-2-octulosonate -> CMP-3-deoxy-D-manno-octulosonate + Diphosphate  (cytosol)
   Genes: kdsB

21. 3-deoxy-D-manno-octulosonic acid transferase (MOAT), EC 2.4.99.12
   CMP-3-deoxy-D-manno-octulosonate + 2,3,2'3'-Tetrakis(beta-hydroxymyristoyl)-D-glucosaminyl-1,6-beta-D-glucosamine 1,4'-bisphosphate -> CMP + H+ + KDO-lipid IV(A)  (cytosol)
   Genes: kdtA

22. 3-deoxy-D-manno-octulosonic acid transferase (MOAT2), EC 2.4.99.13
   CMP-3-deoxy-D-manno-octulosonate + KDO-lipid IV(A) -> CMP + H+ + KDO(2)-lipid IV(A)  (cytosol)
   Genes: kdtA

23. Endotoxin Synthesis (lauroyl transferase) (EDTXS1), EC 2.3.1.241
   Dodecanoyl-ACP (n-C12:0ACP) + KDO(2)-lipid IV(A) -> Acyl carrier protein + KDO(2)-lipid IV(A) with laurate  (cytosol)
   Genes: Z1690

24. UDP-N-acetylglucosamine acyltransferase (UAGAAT), EC 2.3.1.129
   (R)-3-Hydroxytetradecanoyl-[acyl-carrier protein] + UDP-N-acetyl-D-glucosamine <-> Acyl carrier protein + UDP-3-O-(3-hydroxytetradecanoyl)-N-acetylglucosamine  (cytosol)
   Genes: acpP and lpxA

25. UDP-3-O-acetylglucosamine deacetylase (UHGADA), EC 3.5.1.108
   H2O + UDP-3-O-(3-hydroxytetradecanoyl)-N-acetylglucosamine -> Acetate + UDP-3-O-(3-hydroxytetradecanoyl)-D-glucosamine  (cytosol)
   Genes: lpxC

26. UDP-3-O-(3-hydroxymyristoyl)glucosamine acyltransferase (U23GAAT), EC 2.3.1.191
   (R)-3-Hydroxytetradecanoyl-[acyl-carrier protein] + UDP-3-O-(3-hydroxytetradecanoyl)-D-glucosamine -> Acyl carrier protein + H+ + UDP-2,3-bis(3-hydroxytetradecanoyl)glucosamine  (cytosol)
   Genes: lpxD

27. Lipid A disaccaride synthase (LPADSS), EC 2.4.1.182
   2,3-Bis(3-hydroxytetradecanoyl)-beta-D-glucosaminyl 1-phosphate + UDP-2,3-bis(3-hydroxytetradecanoyl)glucosamine -> H+ + Lipid A Disaccharide + UDP  (cytosol)
   Genes: lpxB

28. Tetraacyldisaccharide 4'kinase (TDSK), EC 2.7.1.130
   ATP + Lipid A Disaccharide -> ADP + H+ + 2,3,2'3'-Tetrakis(beta-hydroxymyristoyl)-D-glucosaminyl-1,6-beta-D-glucosamine 1,4'-bisphosphate  (cytosol)
   Genes: ycaH

29. UDP-sugar hydrolase (USHD), EC 3.6.1.54
   H2O + UDP-2,3-bis(3-hydroxytetradecanoyl)glucosamine -> 2 H+ + 2,3-Bis(3-hydroxytetradecanoyl)-beta-D-glucosaminyl 1-phosphate + UMP  (cytosol)
   Genes: ybbF

30. Endotoxin Synthesis (myristoyl transferase) (EDTXS2), EC 2.3.1.243
   KDO(2)-lipid IV(A) with laurate + Myristoyl-ACP (n-C14:0ACP) -> Acyl carrier protein + KDO(2)-lipid (A)  (cytosol)
   Genes: msbB

31. Heptosyltransferase I (LPS core synthesis) (HEPT1), EC 2.4
   ADP-L-glycero-D-manno-heptose + KDO(2)-lipid (A) -> ADP + H+ + Heptosyl-kdo2-lipidA  (cytosol)
   Genes: rfaC

32. Heptosyltransferase II (LPS core synthesis) (HEPT2), EC 2
   ADP-L-glycero-D-manno-heptose + Heptosyl-kdo2-lipidA -> ADP + H+ + Heptosyl-heptosyl-kdo2-lipidA  (cytosol)
   Genes: rfaF

33. LPS heptose kinase I (LPS core synthesis) (HEPK1)
   ATP + Heptosyl-heptosyl-kdo2-lipidA -> ADP + H+ + Phospho-heptosyl-heptosyl-kdo2-lipidA  (cytosol)
   Genes: waaP

34. Heptosyltransferase III (LPS core synthesis) (HEPT3)
   ADP-L-glycero-D-manno-heptose + Phospho-heptosyl-heptosyl-kdo2-lipidA -> ADP + H+ + Heptosyl-phospho-heptosyl-heptosyl-kdo2-lipidA  (cytosol)
   Genes: waaQ

35. Lipid A transport via ABC system (periplasm) (LIPAabcpp)
   ATP [cytosol] + H2O [cytosol] + KDO(2)-lipid (A) [cytosol] -> ADP [cytosol] + H+ [cytosol] + KDO(2)-lipid (A) [periplasm] + Phosphate [cytosol]
   Genes: msbA

36. Lipid A transport via ABC system (periplasm to extracellular) (LIPAabctex)
   ATP [cytosol] + H2O [cytosol] + KDO(2)-lipid (A) [periplasm] -> ADP [cytosol] + H+ [cytosol] + KDO(2)-lipid (A) [extracellular space] + Phosphate [cytosol]
   Genes: yhbN and yhbG and yrbK and yjgP and yjgQ

37. Lipid A:hexadecanoate transferase (n-C16:0) (extracellular membrane) (LIPAHTex)
   H+ + Hexadecanoate (n-C16:0) + KDO(2)-lipid (A) -> H2O + Hepta-acylated KDO(2)-lipid (A)  (extracellular space)
   Genes: crcA

38. Phosphoethanolamine transferase (c-C16:1) (PETNT161pp)
   KDO(2)-lipid (A) + Phosphatidylethanolamine (dihexadec-9enoyl, n-C16:1) -> 1,2-Diacyl-sn-glycerol (dihexadec-9-enoyl, n-C16:1) + Phosphoethanolamine KDO(2)-lipid (A)  (periplasm)
   Genes: yhjW

39. Phosphoethanolamine lipid A transport via ABC system (periplasm to extracellular) (ENLIPAabctex)
   ATP [cytosol] + Phosphoethanolamine KDO(2)-lipid (A) [periplasm] + H2O [cytosol] -> ADP [cytosol] + Phosphoethanolamine KDO(2)-lipid (A) [extracellular space] + H+ [cytosol] + Phosphate [cytosol]
   Genes: yhbN and yhbG and yrbK and yjgP and yjgQ

40. Phosphoethanolamine transferase (c-C16:1) (PETNT181pp)
   KDO(2)-lipid (A) + Phosphatidylethanolamine (dioctadec-11-enoyl, n-C18:1) -> 1,2-Diacyl-sn-glycerol (dioctadec-11-enoyl, n-C18:1) + Phosphoethanolamine KDO(2)-lipid (A)  (periplasm)
   Genes: yhjW

41. Endotoxin Synthesis (palmitoleoyl ACP) (EDTXS3)
   Cis-hexadec-9-enoyl-[acyl-carrier protein] (n-C16:1) + KDO(2)-lipid IV(A) -> Acyl carrier protein + KDO(2)-lipid IV(A) with palmitoleoyl  (cytosol)
   Genes: ddg

42. Endotoxin Synthesis (myristoyl transferase) (EDTXS4)
   KDO(2)-lipid IV(A) with palmitoleoyl + Myristoyl-ACP (n-C14:0ACP) -> Acyl carrier protein + Cold adapted KDO(2)-lipid (A)  (cytosol)
   Genes: msbB

43. Lipid (cold) A transport via ABC system (periplasm) (LIPACabcpp)
   ATP [cytosol] + H2O [cytosol] + Cold adapted KDO(2)-lipid (A) [cytosol] -> ADP [cytosol] + H+ [cytosol] + Cold adapted KDO(2)-lipid (A) [periplasm] + Phosphate [cytosol]
   Genes: msbA

44. Cold lipid A transport via ABC system (periplasm to extracellular) (CLIPAabctex)
   ATP [cytosol] + H2O [cytosol] + Cold adapted KDO(2)-lipid (A) [periplasm] -> ADP [cytosol] + H+ [cytosol] + Cold adapted KDO(2)-lipid (A) [extracellular space] + Phosphate [cytosol]
   Genes: yhbN and yhbG and yrbK and yjgP and yjgQ

45. KDO(2)-lipid IV A transport via ABC system (periplasm to extracellular) (K2L4Aabctex)
   ATP [cytosol] + H2O [cytosol] + KDO(2)-lipid IV(A) [periplasm] -> ADP [cytosol] + H+ [cytosol] + KDO(2)-lipid IV(A) [extracellular space] + Phosphate [cytosol]
   Genes: yhbN and yhbG and yrbK and yjgP and yjgQ

46. O16 antigen (x4) core oligosaccharide lipid A transport via ABC system (periplasm to extracellular) (O16A4COLIPAabctex)
   ATP [cytosol] + H2O [cytosol] + (O16 antigen)x4 core oligosaccharide lipid A [periplasm] -> ADP [cytosol] + H+ [cytosol] + (O16 antigen)x4 core oligosaccharide lipid A [extracellular space] + Phosphate [cytosol]
   Genes: yhbN and yhbG and yrbK and yjgP and yjgQ

47. Rhamanosyl-N-acetylglucosamyl-undecaprenyl diphosphate O-acetyltransferase (LPS O16 antigen biosynthesis) (O16AT)
   Acetyl-CoA + Rhamanosyl-N-acetylglucosamyl-undecaprenyl diphosphate -> O-acetyl-rhamanosyl-N-acetylglucosamyl-undecaprenyl diphosphate + Coenzyme A  (cytosol)
   Genes: wbbJ

48. Sedoheptulose 7-phosphate isomerase (S7PI), EC 5.3.1.28
   Sedoheptulose 7-phosphate -> D-Glycero-D-manno-heptose 7-phosphate  (cytosol)
   Genes: gmhA

49. D-glycero-D-manno-heptose 7-phosphate kinase (GMHEPK)
   ATP + D-Glycero-D-manno-heptose 7-phosphate -> ADP + D-Glycero-D-manno-heptose 1,7-bisphosphate + H+  (cytosol)
   Genes: Z4405

50. D-glycero-D-manno-heptose 1,7-bisphosphate phosphatase (GMHEPPA)
   D-Glycero-D-manno-heptose 1,7-bisphosphate + H2O -> D-Glycero-D-manno-heptose 1-phosphate + Phosphate  (cytosol)
   Genes: yaeD

51. D-glycero-D-manno-hepose 1-phosphate adenyltransferase (GMHEPAT), EC 2.7.7.70
   ATP + D-Glycero-D-manno-heptose 1-phosphate + H+ -> ADP-D-glycero-D-manno-heptose + Diphosphate  (cytosol)
   Genes: Z4405

52. ADP-D-glycero-D-manno-heptose epimerase (AGMHE), EC 5.1.3.20
   ADP-D-glycero-D-manno-heptose -> ADP-L-glycero-D-manno-heptose  (cytosol)
   Genes: rfaD

53. Glucosyltransferase II (LPS O16 antigen biosynthesis) (O16GLCT2)
   Galactofuranosyl-glucosyl-O-acetyl-rhamanosyl-N-acetylglucosamyl-undecaprenyl diphosphate + UDPglucose -> H+ + O16 antigen undecaprenyl diphosphate + UDP  (cytosol)

54. UDP-glucuronate C-4'' decarboxylase (UDPGDC), EC 1.1.1.305
   Nicotinamide adenine dinucleotide + UDP-D-glucuronate -> CO2 + Nicotinamide adenine dinucleotide - reduced + UDP-4-keto-pyranose  (cytosol)
   Genes: Z3513

55. UDP-4''-ketopentose:UDP-4-amino-4-deoxy-L-arabinose aminotransferase (UDPKAAT), EC 2.6.1.87
   L-Glutamate + UDP-4-keto-pyranose <-> 2-Oxoglutarate + Uridine 5''-diphospho-{beta}-4-deoxy-4-amino-L-arabinose  (cytosol)
   Genes: Z3511

56. UDP-L-Ara4N formyltransferase (ULA4NFT), EC 2.1.2.13
   10-Formyltetrahydrofolate + Uridine 5''-diphospho-{beta}-4-deoxy-4-amino-L-arabinose -> H+ + 5,6,7,8-Tetrahydrofolate + Uridine 5''-diphospho-{beta}-4-deoxy-4-formamido-L-arabinose  (cytosol)
   Genes: Z3513